Mechanism of luteolin (Lut)-triggered TNF-Alpha-induced cancer cell apoptosis
Molecular targets of luteolin in cancer. Muobarak J. Tuorkey. Eur J Cancer Prev. 2016 Jan;25(1):65-76. PMC4885545, Fig. 3

Mechanism of luteolin (Lut)-triggered TNF-α-induced cancer cell apoptosis. Free p-NF-κB translocates to the nucleus to mediate the transcriptional activation of genes. Luteolin can suppress the activity of NF-κB translocation, activating the TNF-α-induced apoptosis pathway. The generation of ROS caused by treatment with luteolin plays a marginal role in suppressing NF-κB, further enforcing JNK activation. ROS activate the AMPK signaling pathway, which interacts with the NF-κB pathway, thereby inhibiting NF-κB DNA-binding activity. Activating JNK activates the mitochondrial apoptosis pathway. Furthermore, luteolin’s inhibition of NF-κB activity augments and prolongs cJNK activation induced by TNF-α. AMPK, AMP-activated protein kinase; AP-1, activating protein 1; ATF2, activating transcription factor 2; JNK/cJNK, c-Jun N-terminal kinase; NF-κB, nuclear factor-κB; ROS, reactive oxygen species; TNF-α, tumor necrosis factor α.

Possible Homo sapiens genes, matched automatically to the figure's text: PRKAG2, PRKAB1, FOSL2, PRKAB2, PRKAA2, MAPK8, PRKAG1, PRKAA1, PIK3R4, PIK3R6, MAPK9, NFKB1, JUN, PRKAG3, FOS, FOSB, MAPK10, PIK3CA, ATF2, PIK3CB, PIK3R5, PIK3R3, AKT3, TNF, FOSL1, JUND, PIK3CG, AKT1, JUNB, PIK3CD, AKT2
